PathWhiz transport with no transporter recorded (Rattus norvegicus)

LysoPA(18:3(9Z,12Z,15Z)/0:0): Mitochondrial Outer Membrane => Endoplasmic Reticulum Membrane
LysoPA(18:4(6Z,9Z,12Z,15Z)/0:0): Mitochondrial Outer Membrane => Endoplasmic Reticulum Membrane
LysoPA(20:0/0:0): Mitochondrial Outer Membrane => Endoplasmic Reticulum Membrane
LysoPA(20:1(11Z)/0:0): Mitochondrial Outer Membrane => Endoplasmic Reticulum Membrane
LysoPA(20:2(11Z,14Z)/0:0): Mitochondrial Outer Membrane => Endoplasmic Reticulum Membrane
LysoPA(20:3(5Z,8Z,11Z)/0:0): Mitochondrial Outer Membrane => Endoplasmic Reticulum Membrane
LysoPA(20:3(8Z,11Z,14Z)/0:0): Mitochondrial Outer Membrane => Endoplasmic Reticulum Membrane
LysoPA(20:4(5Z,8Z,11Z,14Z)/0:0): Mitochondrial Outer Membrane => Endoplasmic Reticulum Membrane
LysoPA(20:4(8Z,11Z,14Z,17Z)/0:0): Mitochondrial Outer Membrane => Endoplasmic Reticulum Membrane
LysoPA(20:5(5Z,8Z,11Z,14Z,17Z)/0:0): Mitochondrial Outer Membrane => Endoplasmic Reticulum Membrane
LysoPA(22:0/0:0): Mitochondrial Outer Membrane => Endoplasmic Reticulum Membrane
LysoPA(22:1(13Z)/0:0): Mitochondrial Outer Membrane => Endoplasmic Reticulum Membrane
LysoPA(22:2(13Z,16Z)/0:0): Mitochondrial Outer Membrane => Endoplasmic Reticulum Membrane
LysoPA(22:4(7Z,10Z,13Z,16Z)/0:0): Mitochondrial Outer Membrane => Endoplasmic Reticulum Membrane
LysoPA(22:5(4Z,7Z,10Z,13Z,16Z)/0:0): Mitochondrial Outer Membrane => Endoplasmic Reticulum Membrane
LysoPA(22:5(7Z,10Z,13Z,16Z,19Z)/0:0): Mitochondrial Outer Membrane => Endoplasmic Reticulum Membrane
LysoPA(22:6(4Z,7Z,10Z,13Z,16Z,19Z)/0:0): Mitochondrial Outer Membrane => Endoplasmic Reticulum Membrane
LysoPA(24:0/0:0): Mitochondrial Outer Membrane => Endoplasmic Reticulum Membrane
LysoPA(24:1(15Z)/0:0): Mitochondrial Outer Membrane => Endoplasmic Reticulum Membrane
PA(16:0/16:1(9Z)): Mitochondrial Outer Membrane => Mitochondrial Inner Membrane
PA(16:0/18:0): Mitochondrial Outer Membrane => Mitochondrial Inner Membrane
PA(16:0/18:1(11Z)): Mitochondrial Outer Membrane => Mitochondrial Inner Membrane
PA(16:0/18:1(9Z)): Mitochondrial Outer Membrane => Mitochondrial Inner Membrane
PA(16:0/18:2(9Z,12Z)): Mitochondrial Outer Membrane => Mitochondrial Inner Membrane
PA(16:0/20:4(5Z,8Z,11Z,14Z)): Mitochondrial Outer Membrane => Mitochondrial Inner Membrane
PA(16:0/22:5(4Z,7Z,10Z,13Z,16Z)): Mitochondrial Outer Membrane => Mitochondrial Inner Membrane
PA(16:0/22:5(7Z,10Z,13Z,16Z,19Z)): Mitochondrial Outer Membrane => Mitochondrial Inner Membrane
PA(16:0/22:6(4Z,7Z,10Z,13Z,16Z,19Z)): Mitochondrial Outer Membrane => Mitochondrial Inner Membrane
PA(16:1(9Z)/16:0): Mitochondrial Outer Membrane => Mitochondrial Inner Membrane
PA(16:1(9Z)/16:1(9Z)): Mitochondrial Outer Membrane => Mitochondrial Inner Membrane
PA(16:1(9Z)/18:0): Mitochondrial Outer Membrane => Mitochondrial Inner Membrane
PA(16:1(9Z)/18:1(11Z)): Mitochondrial Outer Membrane => Mitochondrial Inner Membrane
PA(16:1(9Z)/18:1(9Z)): Mitochondrial Outer Membrane => Mitochondrial Inner Membrane
PA(16:1(9Z)/18:2(9Z,12Z)): Mitochondrial Outer Membrane => Mitochondrial Inner Membrane
PA(16:1(9Z)/20:4(5Z,8Z,11Z,14Z)): Mitochondrial Outer Membrane => Mitochondrial Inner Membrane
PA(16:1(9Z)/22:5(4Z,7Z,10Z,13Z,16Z)): Mitochondrial Outer Membrane => Mitochondrial Inner Membrane
PA(16:1(9Z)/22:5(7Z,10Z,13Z,16Z,19Z)): Mitochondrial Outer Membrane => Mitochondrial Inner Membrane
PA(16:1(9Z)/22:6(4Z,7Z,10Z,13Z,16Z,19Z)): Mitochondrial Outer Membrane => Mitochondrial Inner Membrane
PA(18:0/16:0): Mitochondrial Outer Membrane => Mitochondrial Inner Membrane
PA(18:0/16:1(9Z)): Mitochondrial Outer Membrane => Mitochondrial Inner Membrane
PA(18:0/18:0): Mitochondrial Outer Membrane => Mitochondrial Inner Membrane
PA(18:0/18:1(11Z)): Mitochondrial Outer Membrane => Mitochondrial Inner Membrane
PA(18:0/18:1(9Z)): Mitochondrial Outer Membrane => Mitochondrial Inner Membrane
PA(18:0/18:2(9Z,12Z)): Mitochondrial Outer Membrane => Mitochondrial Inner Membrane
PA(18:0/20:4(5Z,8Z,11Z,14Z)): Mitochondrial Outer Membrane => Mitochondrial Inner Membrane
PA(18:0/22:5(4Z,7Z,10Z,13Z,16Z)): Mitochondrial Outer Membrane => Mitochondrial Inner Membrane
PA(18:0/22:5(7Z,10Z,13Z,16Z,19Z)): Mitochondrial Outer Membrane => Mitochondrial Inner Membrane
PA(18:0/22:6(4Z,7Z,10Z,13Z,16Z,19Z)): Mitochondrial Outer Membrane => Mitochondrial Inner Membrane
PA(18:1(11Z)/16:0): Mitochondrial Outer Membrane => Mitochondrial Inner Membrane
PA(18:1(11Z)/16:1(9Z)): Mitochondrial Outer Membrane => Mitochondrial Inner Membrane
PA(18:1(11Z)/18:0): Mitochondrial Outer Membrane => Mitochondrial Inner Membrane
PA(18:1(11Z)/18:1(11Z)): Mitochondrial Outer Membrane => Mitochondrial Inner Membrane
PA(18:1(11Z)/18:1(9Z)): Mitochondrial Outer Membrane => Mitochondrial Inner Membrane
PA(18:1(11Z)/18:2(9Z,12Z)): Mitochondrial Outer Membrane => Mitochondrial Inner Membrane
PA(18:1(11Z)/20:4(5Z,8Z,11Z,14Z)): Mitochondrial Outer Membrane => Mitochondrial Inner Membrane
PA(18:1(11Z)/22:5(4Z,7Z,10Z,13Z,16Z)): Mitochondrial Outer Membrane => Mitochondrial Inner Membrane
PA(18:1(11Z)/22:5(7Z,10Z,13Z,16Z,19Z)): Mitochondrial Outer Membrane => Mitochondrial Inner Membrane
PA(18:1(11Z)/22:6(4Z,7Z,10Z,13Z,16Z,19Z)): Mitochondrial Outer Membrane => Mitochondrial Inner Membrane
PA(18:1(9Z)/16:0): Mitochondrial Outer Membrane => Mitochondrial Inner Membrane
PA(18:1(9Z)/16:1(9Z)): Mitochondrial Outer Membrane => Mitochondrial Inner Membrane
PA(18:1(9Z)/18:0): Mitochondrial Outer Membrane => Mitochondrial Inner Membrane
PA(18:1(9Z)/18:1(11Z)): Mitochondrial Outer Membrane => Mitochondrial Inner Membrane
PA(18:1(9Z)/18:1(9Z)): Mitochondrial Outer Membrane => Mitochondrial Inner Membrane
PA(18:1(9Z)/18:2(9Z,12Z)): Mitochondrial Outer Membrane => Mitochondrial Inner Membrane
PA(18:1(9Z)/20:4(5Z,8Z,11Z,14Z)): Mitochondrial Outer Membrane => Mitochondrial Inner Membrane
PA(18:1(9Z)/22:5(4Z,7Z,10Z,13Z,16Z)): Mitochondrial Outer Membrane => Mitochondrial Inner Membrane
PA(18:1(9Z)/22:5(7Z,10Z,13Z,16Z,19Z)): Mitochondrial Outer Membrane => Mitochondrial Inner Membrane
PA(18:1(9Z)/22:6(4Z,7Z,10Z,13Z,16Z,19Z)): Mitochondrial Outer Membrane => Mitochondrial Inner Membrane
PA(18:2(9Z,12Z)/16:0): Mitochondrial Outer Membrane => Mitochondrial Inner Membrane
PA(18:2(9Z,12Z)/16:1(9Z)): Mitochondrial Outer Membrane => Mitochondrial Inner Membrane
PA(18:2(9Z,12Z)/18:0): Mitochondrial Outer Membrane => Mitochondrial Inner Membrane
PA(18:2(9Z,12Z)/18:1(11Z)): Mitochondrial Outer Membrane => Mitochondrial Inner Membrane
PA(18:2(9Z,12Z)/18:1(9Z)): Mitochondrial Outer Membrane => Mitochondrial Inner Membrane
PA(18:2(9Z,12Z)/18:2(9Z,12Z)): Mitochondrial Outer Membrane => Mitochondrial Inner Membrane
PA(18:2(9Z,12Z)/20:4(5Z,8Z,11Z,14Z)): Mitochondrial Outer Membrane => Mitochondrial Inner Membrane
PA(18:2(9Z,12Z)/20:4(8Z,11Z,14Z,17Z)): Mitochondrial Outer Membrane => Mitochondrial Inner Membrane
PA(18:2(9Z,12Z)/22:5(4Z,7Z,10Z,13Z,16Z)): Mitochondrial Outer Membrane => Mitochondrial Inner Membrane
PA(18:2(9Z,12Z)/22:5(7Z,10Z,13Z,16Z,19Z)): Mitochondrial Outer Membrane => Mitochondrial Inner Membrane
PA(18:2(9Z,12Z)/22:6(4Z,7Z,10Z,13Z,16Z,19Z)): Mitochondrial Outer Membrane => Mitochondrial Inner Membrane
PA(20:1(11Z)/18:2(9Z,12Z)): Mitochondrial Outer Membrane => Mitochondrial Inner Membrane
PA(20:2(11Z,14Z)/18:2(9Z,12Z)): Mitochondrial Outer Membrane => Mitochondrial Inner Membrane
PA(20:3(5Z,8Z,11Z)/18:2(9Z,12Z)): Mitochondrial Outer Membrane => Mitochondrial Inner Membrane
PA(20:3(5Z,8Z,11Z)/20:3(5Z,8Z,11Z)): Mitochondrial Outer Membrane => Mitochondrial Inner Membrane
PA(20:3(5Z,8Z,11Z)/20:3(8Z,11Z,14Z)): Mitochondrial Outer Membrane => Mitochondrial Inner Membrane
PA(20:3(8Z,11Z,14Z)/18:2(9Z,12Z)): Mitochondrial Outer Membrane => Mitochondrial Inner Membrane
PA(20:3(8Z,11Z,14Z)/20:3(5Z,8Z,11Z)): Mitochondrial Outer Membrane => Mitochondrial Inner Membrane
PA(20:3(8Z,11Z,14Z)/20:3(8Z,11Z,14Z)): Mitochondrial Outer Membrane => Mitochondrial Inner Membrane
PA(20:4(5Z,8Z,11Z,14Z)/16:0): Mitochondrial Outer Membrane => Mitochondrial Inner Membrane
PA(20:4(5Z,8Z,11Z,14Z)/16:1(9Z)): Mitochondrial Outer Membrane => Mitochondrial Inner Membrane
PA(20:4(5Z,8Z,11Z,14Z)/18:0): Mitochondrial Outer Membrane => Mitochondrial Inner Membrane
PA(20:4(5Z,8Z,11Z,14Z)/18:1(11Z)): Mitochondrial Outer Membrane => Mitochondrial Inner Membrane
PA(20:4(5Z,8Z,11Z,14Z)/18:1(9Z)): Mitochondrial Outer Membrane => Mitochondrial Inner Membrane
PA(20:4(5Z,8Z,11Z,14Z)/18:2(9Z,12Z)): Mitochondrial Outer Membrane => Mitochondrial Inner Membrane
PA(20:4(5Z,8Z,11Z,14Z)/20:1(11Z)): Mitochondrial Outer Membrane => Mitochondrial Inner Membrane
PA(20:4(5Z,8Z,11Z,14Z)/20:2(11Z,14Z)): Mitochondrial Outer Membrane => Mitochondrial Inner Membrane
PA(20:4(5Z,8Z,11Z,14Z)/20:3(5Z,8Z,11Z)): Mitochondrial Outer Membrane => Mitochondrial Inner Membrane
PA(20:4(5Z,8Z,11Z,14Z)/20:3(8Z,11Z,14Z)): Mitochondrial Outer Membrane => Mitochondrial Inner Membrane